Reaction: linalool,[reduced NADPH---hemoprotein reductase]:oxygen oxidoreductase (8-hydroxylating)
KEGG reaction R09925

[Equation]
Linalool + 2 [Reduced NADPH---hemoprotein reductase] + 2 Oxygen <=> (6E)-8-Oxolinalool + 2 [Oxidized NADPH---hemoprotein reductase] + 3 H2O

[Compounds]
  H2O (C00001, H2O)
  Oxygen (C00007, O2)
  [Reduced NADPH---hemoprotein reductase] (C03024)
  [Oxidized NADPH---hemoprotein reductase] (C03161)
  Linalool (C03985, C10H18O)
  (6E)-8-Oxolinalool (C20221, C10H16O2)

[Substrate-product pairs]
  Linalool / (6E)-8-Oxolinalool (RC02626)

[Enzymes]
  1.14.99.29 deoxyhypusine monooxygenase (EC 1.14.14.84)

[Comment]
  two-step reaction (see R04366+R09924)

[Cross-references]
  RHEA: 32638
